Ligand: TG-100-115
Type: synthetic organic

Targets:
1. phosphatidylinositol-4,5-bisphosphate 3-kinase catalytic subunit alpha [PIK3CA] (inhibitor, inhibition; pIC50 5.9; human; PMID 17685602)
2. phosphatidylinositol-4,5-bisphosphate 3-kinase catalytic subunit beta [PIK3CB] (inhibitor, inhibition; pIC50 5.9; human; PMID 17685602)
3. phosphatidylinositol-4,5-bisphosphate 3-kinase catalytic subunit delta [PIK3CD] (inhibitor, inhibition; pIC50 6.6; human; PMID 17685602)
4. phosphatidylinositol-4,5-bisphosphate 3-kinase catalytic subunit gamma [PIK3CG] (inhibitor, inhibition; pIC50 7.1; human; PMID 17685602)